dihydromonacolin L-[lovastatin nonaketide synthase] thioesterase
EC 3.1.2.31
Class: Hydrolases > Acting on ester bonds > Thioester hydrolases
Systematic name: dihydromonacolin L-[lovastatin nonaketide synthase] hydrolase
Also called: LovG

## Reaction
* dihydromonacolin L-[lovastatin nonaketide synthase] + H2O = holo-[lovastatin nonaketide synthase] + dihydromonacolin L acid

## Reactions in KEGG
* Dihydromonacolin L-[acyl-carrier protein] + H2O <=> Acyl-carrier protein + Dihydromonacolin L acid (R11187)

## Substrates
* dihydromonacolin L-[lovastatin nonaketide synthase]; H2O

## Products
* holo-[lovastatin nonaketide synthase]; dihydromonacolin L acid

## Pathways
* Biosynthesis of various other secondary metabolites (map00997)
* Metabolic pathways (map01100)
* Biosynthesis of secondary metabolites (map01110)

## Comment
* Dihydromonacolin L acid is synthesized while bound to an acyl-carrier protein domain of the lovastatin nonaketide synthase (EC 2.3.1.161). Since that enzyme lacks a thioesterase domain, release of the dihydromonacolin L acid moiety from the polyketide synthase requires this dedicated enzyme.

## Orthologs
* dihydromonacolin L-[lovastatin nonaketide synthase] thioesterase (LOVG, K20985)

## History
* EC 3.1.2.31 created 2015

## References
* Xu W et al. LovG: the thioesterase required for dihydromonacolin L release and lovastatin nonaketide synthase turnover in lovastatin biosynthesis. Angew Chem Int Ed Engl 52:6472-5 (2013) PMID:23653178
